Signalling family: CD1D2 signalling
Organism: Mus musculus
Source: CellChatDB v2

Ligand -> receptor pairs (+ joins subunits):
- Cd1d2 -> Pira2 (cell-cell contact; PMID 19124746)

Ligand-side genes: Cd1d2 (Antigen-presenting glycoprotein CD1d2)
Receptor genes: Pira2